Intercellular communication between artificial cells by allosteric amplification of a molecular signal
Intercellular communication between artificial cells by allosteric amplification of a molecular signal. Bastiaan C. Buddingh’, et al. Nat Commun. 2020;11:1652. PMC7125153, F1

a A signalling molecule (AMP) is produced by the Sender population and diffuses to the Receiver population, where it is perceived, processed, and an internal response is generated. The Response Cascade encapsulated in the Receivers is capable of signal amplification by allosteric activation of the first enzyme in a cascade that ultimately generates NADH, which is an important anabolic metabolite and here specifically used as fluorescent reporter of successful communication. b The signal amplification in the Receivers permits communication over long distances, despite strong dilution of the chemical signal in the external milieu.
